Regulon: PdhR regulon
Organism: Photorhabdus luminescens subsp. laumondii TTO1
Source: RegPrecise 3
Regulator type: Transcription factor
Regulation mode: repressor
Size: 5 genes in 2 operons
Method: comparative genomics reconstruction; positions are relative to the first gene's start codon
Biological process: Pyruvate metabolism
Effector: Pyruvate
Regulator family: GntR/Others
Regulator locus tag: plu3624
Regulog: PdhR - Enterobacteriales

Regulated operons:
Operon ndh
  Site: AATTTTGGTATGACCCACTAA at -138 (score 5.8)
  ndh (plu2821): NADH dehydrogenase
Operon pdhR-aceE-aceF-lpdA
  Site: TAAATTGGTATTACCAATTGA at -315 (score 6.7)
  pdhR (plu3624): Transcriptional repressor for pyruvate dehydrogenase complex, GntR family
  aceE (plu3623): Pyruvate dehydrogenase E1 component (EC 1.2.4.1)
  aceF (plu3622): Dihydrolipoamide acetyltransferase component of pyruvate dehydrogenase complex (EC 2.3.1.12)
  lpdA (plu3621): Dihydrolipoamide dehydrogenase of pyruvate dehydrogenase complex (EC 1.8.1.4) @ Dihydrolipoamide dehydrogenase (EC 1.8.1.4)
